Ortholog: light-harvesting complex II chlorophyll a/b binding protein 2
KEGG ortholog K08913
Symbol: LHCB2

Pathways:
* Photosynthesis - antenna proteins (map00196)
* Metabolic pathways (map01100)

Functional classification:
* KEGG Orthology (KO) > Brite Hierarchies > Protein families: metabolism > Photosynthesis proteins
* Photosynthesis proteins > Antenna proteins > Light-harvesting chlorophyll-protein complex (LHC) - Plant, Green alga [OT] > LHCII

Genes in model organisms:
* Arabidopsis thaliana (thale cress): LHCB2.2, LHCB2.1, LHCB2.3
* Oryza sativa japonica (Japanese rice): LHCP

References:
* Nellaepalli S et al. Change in fast Chl a fluorescence transients, 2 dimensional protein profile and pigment protein interactions during state transitions in Arabidopsis thaliana. J Photochem Photobiol B 128:27-34 (2013) doi:10.1016/j.jphotobiol.2013.07.028
